Subunit: S1PR1
Organism: Homo sapiens

Complexes listed under this subunit:
- HTR1D-S1PR1 complex: S1PR1, HTR1D [CORUM, Compleat; PMID 11854302]